GMPR (Homo sapiens): relations recorded in PhosphoSitePlus

GMPR has its phosphorylation controlled by EPHA4 [PMID 35148834].